# Pik3cb-Pik3r3 complex
Organism: Mus musculus
Source: CORUM 5.0

Subunits:
Pik3cb
Pik3r3